One subsystem of OptFlux repository model AraGEM, a genome-scale metabolic model of Arabidopsis thaliana: 1 reaction.

reaction | equation | compartment | EC | gene rule | PMID
TCP1 | alpha-D-Glucose_c [cytosol] <-> alpha-D-Glucose_p [plastid] | several | - | - | -

Subsystem: Glucose translocator